Organism: Shewanella loihica (strain ATCC BAA-1088 / PV-4)

Member: 4-hydroxybenzoate octaprenyltransferase, gene ubiA (Shew_3384), UniProt A3QIF2, EC 2.5.1.39
  all-trans-octaprenyl diphosphate + 4-hydroxybenzoate = 4-hydroxy-3-(all-trans-octaprenyl)benzoate + diphosphate [RHEA:27782]
  Cofactors: Mg(2+)
  Location: Cell inner membrane; Multi-pass membrane protein
  Evidence for the pathway: by sequence model
Member: Probable chorismate pyruvate-lyase, gene ubiC (Shew_3743), UniProt A3QJG1, EC 4.1.3.40
  chorismate = 4-hydroxybenzoate + pyruvate [RHEA:16505]
  Location: Cytoplasm
  Function: Removes the pyruvyl group from chorismate, with concomitant aromatization of the ring, to provide 4-hydroxybenzoate (4HB) for the ubiquinone pathway.
  Evidence for the pathway: by sequence model
Member: 3-octaprenyl-4-hydroxybenzoate carboxy-lyase, gene ubiD (Shew_0360), UniProt A3Q9T4, EC 4.1.1.98
  a 4-hydroxy-3-(all-trans-polyprenyl)benzoate + H(+) = a 2-(all-trans-polyprenyl)phenol + CO2 [RHEA:41680]
  Cofactors: prenylated FMN, Mn(2+)
  Location: Cell membrane; Peripheral membrane protein
  Function: Catalyzes the decarboxylation of 3-octaprenyl-4-hydroxy benzoate to 2-octaprenylphenol, an intermediate step in ubiquinone biosynthesis.
  Evidence for the pathway: by sequence model
Member: Ubiquinone/menaquinone biosynthesis C-methyltransferase UbiE, gene ubiE (Shew_3373), UniProt A3QIE1, EC 2.1.1.163, 2.1.1.201
  a 2-demethylmenaquinol + S-adenosyl-L-methionine = a menaquinol + S-adenosyl-L-homocysteine + H(+) [RHEA:42640]
  a 2-methoxy-6-(all-trans-polyprenyl)benzene-1,4-diol + S-adenosyl-L-methionine = a 5-methoxy-2-methyl-3-(all-trans-polyprenyl)benzene-1,4-diol + S-adenosyl-L-homocysteine + H(+) [RHEA:28286]
  Function: Methyltransferase required for the conversion of demethylmenaquinol (DMKH2) to menaquinol (MKH2) and the conversion of 2-polyprenyl-6-methoxy-1,4-benzoquinol (DDMQH2) to 2-polyprenyl-3-methyl-6-methoxy-1,4-benzoquinol (DMQH2).
  Evidence for the pathway: by sequence model
Regulator: Probable protein kinase UbiB, gene ubiB (Shew_3375), UniProt A3QIE3, EC 2.7.-.-
  Location: Cell inner membrane; Multi-pass membrane protein
  Function: Is probably a protein kinase regulator of UbiI activity which is involved in aerobic coenzyme Q (ubiquinone) biosynthesis.

Pathway: ubiquinone biosynthesis (cofactor biosynthesis) in Shewanella loihica (strain ATCC BAA-1088 / PV-4).
